Organism: Arabidopsis thaliana

## Reactions catalysed
Oxoglutaric acid + NAD + Coenzyme A => Succinyl-CoA + NADH + Hydrogen Ion + Carbon dioxide

## Subunits
 2-oxoglutarate dehydrogenase, E1 component (At3g55410, UniProt F4IWV2)
2-oxoglutarate dehydrogenase, E1 component 2 (At5g65750, UniProt Q9FLH2)

Enzyme or complex: Oxoglutarate dehydrogenase complex